Organism: Mus musculus

Ligands in cell-cell communication lists:
1. Slc17a6+Gls: listed by CellChatDB v2; Glutamate signalling; non-protein signaling; PMID 24155668, 31776169, 32594024
2. Slc17a6+Gls2: listed by CellChatDB v2; Glutamate signalling; non-protein signaling; PMID 24155668, 31776169, 32594024
3. Slc17a7+Gls: listed by CellChatDB v2; Glutamate signalling; non-protein signaling; PMID 24155668, 31776169, 32594024
4. Slc17a7+Gls2: listed by CellChatDB v2; Glutamate signalling; non-protein signaling; PMID 24155668, 31776169, 32594024
5. Slc17a8+Gls: listed by CellChatDB v2; Glutamate signalling; non-protein signaling; PMID 24155668, 31776169, 32594024
6. Slc17a8+Gls2: listed by CellChatDB v2; Glutamate signalling; non-protein signaling; PMID 24155668, 31776169, 32594024
7. Slc1a1+Gls: listed by CellChatDB v2; Glutamate signalling; non-protein signaling; PMID 24155668, 31776169, 32594024
8. Slc1a1+Gls2: listed by CellChatDB v2; Glutamate signalling; non-protein signaling; PMID 24155668, 31776169, 32594024
9. Slc1a2+Gls: listed by CellChatDB v2; Glutamate signalling; non-protein signaling; PMID 24155668, 31776169, 32594024
10. Slc1a2+Gls2: listed by CellChatDB v2; Glutamate signalling; non-protein signaling; PMID 24155668, 31776169, 32594024
11. Slc1a3+Gls: listed by CellChatDB v2; Glutamate signalling; non-protein signaling; PMID 24155668, 31776169, 32594024
12. Slc1a3+Gls2: listed by CellChatDB v2; Glutamate signalling; non-protein signaling; PMID 24155668, 31776169, 32594024
13. Slc1a6+Gls: listed by CellChatDB v2; Glutamate signalling; non-protein signaling; PMID 24155668, 31776169, 32594024
14. Slc1a6+Gls2: listed by CellChatDB v2; Glutamate signalling; non-protein signaling; PMID 24155668, 31776169, 32594024
15. Slc1a7+Gls: listed by CellChatDB v2; Glutamate signalling; non-protein signaling; PMID 24155668, 31776169, 32594024
16. Slc1a7+Gls2: listed by CellChatDB v2; Glutamate signalling; non-protein signaling; PMID 24155668, 31776169, 32594024

Receptor: Grik3+Grik4